# The Putative 4-10 TMS Permease (4-10P) Family (TC 9.B.156)

Transporter Classification Database family. Class 9: Incompletely Characterized Transport Systems; subclass 9.B: Putative transport proteins.

The 4, 5, 8, 10 TMS Permease familly consists of many proteins of 4, 5, 8 and 10 TMSs per polypeptide chain. In these respects, members of this family are similar to members of the DMT superfamily. One member of the family has been annotated as a cobalt ion transporter. These proteins show limited sequence similarity with parts of proteins belonging to family 9.A.8 (FeoB).